peptidoglycan biosynthesis I (meso-diaminopimelate containing)

Organisms with evidence: Mycobacterium tuberculosis H37Rv, Staphylococcus aureus, Escherichia coli str. K-12 substr. MG1655, Staphylococcus haemolyticus, Escherichia coli K-12
Source: MetaCyc
The source copy stores no step order; order and directions below are inferred from shared metabolites.

Steps:
1. UDP-N-acetyl-α-D-glucosamine + phosphoenolpyruvate => UDP-N-acetyl-α-D-glucosamine-enolpyruvate + phosphate (EC 2.5.1.7; UDPNACETYLGLUCOSAMENOLPYRTRANS-RXN)
   enzyme: UDP-N-acetylglucosamine enolpyruvyl transferase [Mycobacterium tuberculosis], encoded by murA (Rv1315)
   enzyme: UDP-N-acetylglucosamine 1-carboxyvinyltransferase [Staphylococcus aureus], encoded by murZ (SA1926), murA (SA1902); inhibited by fosfomycin
   enzyme: UDP-N-acetylglucosamine 1-carboxyvinyltransferase [Escherichia coli], encoded by murA (b3189); inhibited by fosfomycin (irreversible), bromoacetate (irreversible), UDP-N-acetyl-α-D-muramate (competitive), UDP-N-acetyl-α-D-glucosamine 3'-phosphate; located in cytosol
2. H+ + NADPH + UDP-N-acetyl-α-D-glucosamine-enolpyruvate => NADP+ + UDP-N-acetyl-α-D-muramate (EC 1.3.1.98; UDPNACETYLMURAMATEDEHYDROG-RXN)
   enzyme: UDP-N-acetylenolpyruvoylglucosamine reductase [Escherichia coli], encoded by murB (b3972); cofactors: FAD; activated by K+, ammonium; located in cytosol
   enzyme: UDP-N-acetylenolpyruvoylglucosamine reductase [Staphylococcus aureus], encoded by murB (P61431); cofactors: FAD; located in cytosol
   enzyme: UDP-N-acetylenolpyruvylglucosamine reductase [Mycobacterium tuberculosis], encoded by murB (B5AFK3)
3. L-alanine + UDP-N-acetyl-α-D-muramate + ATP => H+ + UDP-N-acetyl-α-D-muramoyl-L-alanine + phosphate + ADP (EC 6.3.2.8; UDP-NACMUR-ALA-LIG-RXN)
   enzyme: UDP-N-acetylmuramoyl--L-alanine ligase [Staphylococcus aureus], encoded by murC (O31211)
   enzyme: UDP-N-acetylmuramate--L-alanine ligase [Mycobacterium tuberculosis], encoded by murC (Rv2152c)
   enzyme: UDP-N-acetylmuramate—L-alanine ligase [Escherichia coli], encoded by murC (b0091); cofactors: Mn2+, Mg2+; inhibited by 3-chloro-L-alanine, β-fluoro-L-alanine, 3-nitrilo-L-alanine; located in cytosol
4. L-glutamate <=> D-glutamate (EC 5.1.1.3; GLUTRACE-RXN)
   enzyme: glutamate racemase [Staphylococcus haemolyticus], encoded by murI (P52974)
   enzyme: glutamate racemase [Mycobacterium tuberculosis], encoded by murI (Rv1338); inhibited by 3-chloro-D-alanine
   enzyme: glutamate racemase [Escherichia coli], encoded by murI (b3967); activated by UDP-N-acetyl-α-D-muramoyl-L-alanine
5. UDP-N-acetyl-α-D-muramoyl-L-alanine + D-glutamate + ATP => UDP-N-acetyl-α-D-muramoyl-L-alanyl-D-glutamate + phosphate + ADP + H+ (EC 6.3.2.9; UDP-NACMURALA-GLU-LIG-RXN)
   enzyme: UDP-N-acetylmuramoylalanine--D-glutamate ligase [Staphylococcus aureus], encoded by murD (P0A091); activated by Mg2+ (allosteric), Co2+ (allosteric), Mn2+ (allosteric); located in cytosol
   enzyme: UDP-N-acetylmuramoyl-L-alanine—D-glutamate ligase [Escherichia coli], encoded by murD (b0088); cofactors: K+, Mg2+; inhibited by UDP-N-acetyl-α-D-muramoyl-L-alanyl-D-glutamate, dihydrouridine-diphosphate-N-acetylmuramoyl-L-alanyl-D-glutamate, phosphate; located in cytosol
   enzyme: UDP-N-acetylmuramoylalanine--D-glutamate ligase [Mycobacterium tuberculosis], encoded by murD (Rv2155c)
   follows step 3
6. UDP-N-acetyl-α-D-muramoyl-L-alanyl-D-glutamate + meso-diaminopimelate + ATP => H+ + UDP-N-acetyl-α-D-muramoyl-L-alanyl-γ-D-glutamyl-meso-2,6-diaminopimelate + phosphate + ADP (EC 6.3.2.13; UDP-NACMURALGLDAPLIG-RXN)
   enzyme: UDP-N-acetylmuramoyl-L-alanyl-D-glutamate--2,6-diaminopimelate ligase [Mycobacterium tuberculosis], encoded by murE (Rv2158c); cofactors: Mg2+
   enzyme: UDP-N-acetylmuramoyl-L-alanyl-D-glutamate—2,6-diaminopimelate ligase [Escherichia coli], encoded by murE (b0085); activated by K+, phosphate; inhibited by UDP-N-acetyl-α-D-muramate, 1-phospho-N-acetylmuramoyl-L-alanyl-D-glutamate, UDP-N-acetyl-α-D-muramoyl-L-alanine, UDP-N-acetyl-α-D-muramoyl-L-alanyl-γ-D-glutamyl-meso-2,6-diaminopimelate, N-acetylmuramate(alpha-methyl)-L-alanyl-D-glutamate, UDP-N-acetyl-α-D-glucosamine, UDP, N-acetylmuramate(beta-methyl)-L-alanyl-D-glutamate; located in cytosol
7. 2 D-alanine + ATP => H+ + D-alanyl-D-alanine + phosphate + ADP (EC 6.3.2.4; DALADALALIG-RXN)
   enzyme: D-alanine—D-alanine ligase [Escherichia coli], encoded by ddlB (b0092); inhibited by D-cycloserine (competitive), D-cycloserine phosphate, an aminoalkylphosphinate, D-alanyl-D-alanine (noncompetitive); located in cytosol
   enzyme: D-alanine:D-alanine ligase [Staphylococcus aureus], encoded by ddl (SACOL2074); inhibited by D-cycloserine (competitive)
   enzyme: D-alanine--D-alanine ligase [Mycobacterium tuberculosis], encoded by ddl (Rv2981c); activated by K+; inhibited by D-cycloserine (competitive)
   enzyme: D-alanine—D-alanine ligase [Escherichia coli], encoded by ddlA (b0381); inhibited by D-cycloserine (competitive), D-alanyl-D-alanine (noncompetitive), an aminoalkylphosphinate; located in cytosol
8. UDP-N-acetyl-α-D-muramoyl-L-alanyl-γ-D-glutamyl-meso-2,6-diaminopimelate + D-alanyl-D-alanine + ATP => H+ + UDP-N-acetyl-α-D-muramoyl-L-alanyl-γ-D-glutamyl-meso-2,6-diaminopimeloyl-D-alanyl-D-alanine + phosphate + ADP (EC 6.3.2.10; UDP-NACMURALGLDAPAALIG-RXN)
   enzyme: D-alanyl-D-alanine-adding enzyme [Escherichia coli], encoded by murF (b0086); inhibited by a UDP-N-acetylmuramoyl-pentapeptide, a DDP-N-acetylmuramoyl-pentapeptide; located in cytosol
   enzyme: UDP-N-acetylmuramoyl-tripeptide--D-alanyl-D-alanine ligase [Mycobacterium tuberculosis], encoded by murF (Rv2157c); cofactors: Mg2+
   follows step 6
9. UDP-N-acetyl-α-D-muramoyl-L-alanyl-γ-D-glutamyl-meso-2,6-diaminopimeloyl-D-alanyl-D-alanine + di-trans,octa-cis-undecaprenyl phosphate => undecaprenyldiphospho-N-acetylmuramoyl-L-alanyl-γ-D-glutamyl-meso-2,6-diaminopimeloyl-D-alanyl-D-alanine + UMP (EC 2.7.8.13; PHOSNACMURPENTATRANS-RXN)
   enzyme: phospho-N-acetylmuramoyl-pentapeptide-transferase [Escherichia coli], encoded by mraY (b0087); cofactors: Mg2+; inhibited by a tunicamycin; located in inner membrane (sensu Gram-negative Bacteria)
10. undecaprenyldiphospho-N-acetylmuramoyl-L-alanyl-γ-D-glutamyl-meso-2,6-diaminopimeloyl-D-alanyl-D-alanine + UDP-N-acetyl-α-D-glucosamine <=> H+ + ditrans,octacis-undecaprenyldiphospho-[(N-acetyl-β-D-glucosaminyl)-(1,4)-]-N-acetyl-α-D-muramoyl-L-alanyl-γ-D-glutamyl-meso-2,6-diaminopimeloyl-D-alanyl-D-alanine + UDP (EC 2.4.1.227; NACGLCTRANS-RXN)
   enzyme: N-acetylglucosaminyl transferase [Escherichia coli], encoded by murG (b0090); located in inner membrane (sensu Gram-negative Bacteria)
11. ditrans,octacis-undecaprenyldiphospho-[(N-acetyl-β-D-glucosaminyl)-(1,4)-]-N-acetyl-α-D-muramoyl-L-alanyl-γ-D-glutamyl-meso-2,6-diaminopimeloyl-D-alanyl-D-alanine + H+ [out] => ditrans,octacis-undecaprenyldiphospho-[(N-acetyl-β-D-glucosaminyl)-(1,4)-]-N-acetyl-α-D-muramoyl-L-alanyl-γ-D-glutamyl-meso-2,6-diaminopimeloyl-D-alanyl-D-alanine [out] + H+ (TRANS-RXN0-286)
   enzyme: lipid II flippase [Escherichia coli], encoded by murJ (b1069); inhibited by tetrachlorosalicylanilide, carbonylcyanide m-chlorophenylhydrazone, valinomycin
12. a nascent peptidoglycan with (L-alanyl-γ-D-glutamyl-meso-2,6-diaminopimeloyl-D-alanyl-D-alanine) pentapeptide + ditrans,octacis-undecaprenyldiphospho-[(N-acetyl-β-D-glucosaminyl)-(1,4)-]-N-acetyl-α-D-muramoyl-L-alanyl-γ-D-glutamyl-meso-2,6-diaminopimeloyl-D-alanyl-D-alanine => a nascent peptidoglycan with (L-alanyl-γ-D-glutamyl-meso-2,6-diaminopimeloyl-D-alanyl-D-alanine) pentapeptide + di-trans,octa-cis-undecaprenyl diphosphate (EC 2.4.1.129; RXN-16650)
   enzyme: peptidoglycan glycosyltransferase [Escherichia coli], encoded by pbpC (b2519); inhibited by moenomycin; located in inner membrane (sensu Gram-negative Bacteria), periplasm (sensu Gram-negative Bacteria)
   enzyme: peptidoglycan glycosyltransferase [Escherichia coli], encoded by mrcB (b0149); activated by cell division protein FtsN, outer membrane lipoprotein - activator of MrcB activity (allosteric); inhibited by teicoplanin, chlorobiphenyl vancomycin, ristocetin, macarbomycin, moenomycin, DCB-PV, enduracidin, vancomycin, nisin, a tunicamycin; located in inner membrane (sensu Gram-negative Bacteria), periplasm (sensu Gram-negative Bacteria), cell wall (sensu Gram-negative Bacteria)
   enzyme: peptidoglycan glycosyltransferase [Escherichia coli], encoded by mrcA (b3396); inhibited by moenomycin; located in inner membrane (sensu Gram-negative Bacteria)
   enzyme: peptidoglycan glycosyltransferase [Escherichia coli], encoded by mtgA (b3208); cofactors: Ca2+, Mn2+, Co2+; inhibited by EDTA, vancomycin; located in inner membrane (sensu Gram-negative Bacteria), cell wall (sensu Gram-negative Bacteria)
   follows step 10

Genes (18): murA, murZ, murB, murC, murI, murD, murE, ddlB, ddl, ddlA, murF, mraY, murG, murJ, pbpC, mrcB, mrcA, mtgA

Identifier: PEPTIDOGLYCANSYN-PWY
Pathway class: Peptidoglycan Biosynthesis
Sub-pathways: UDP-N-acetylmuramoyl-pentapeptide biosynthesis I (meso-diaminopimelate containing)
Linked pathways: L-glutamate -> L-glutamate biosynthesis I; meso-diaminopimelate -> L-lysine biosynthesis I; di-trans,octa-cis-undecaprenyl phosphate -> di-trans,poly-cis-undecaprenyl phosphate biosynthesis; UDP-N-acetyl-α-D-glucosamine -> UDP-N-acetyl-D-glucosamine biosynthesis I
Expected taxonomic range: Bacteria
Key reactions: UDP-N-acetylmuramoyl-L-alanyl-D-glutamate-2,6-diaminopimelate ligase; glutamate racemase; UDP-N-acetylmuramoyl-L-alanyl-D-glutamate-2,6-diaminopimelate ligase
